Blood glucose control contributes to protein stability of Ski-related novel protein N in a rat model of diabetes
Blood glucose control contributes to protein stability of Ski-related novel protein N in a rat model of diabetes. Luqun Liang, et al. Exp Ther Med. 2021 Nov;22(5):1341. PMC8495591, F4

Potential mechanisms of TGF-β1/Smads-dependent regulation of SnoN during DN. TGF-β1 is involved in the regulation of fibrosis, and TGF-β1/Smads is the canonical pathway for its biological functions. In a high-glucose environment, cells secrete TGF-β1, leading to the phosphorylation of Smads, which form a complex to regulate the expression of SnoN. During the occurrence and development of DN, the level of SnoN protein may be reduced through UPS-mediated degradation of SnoN protein, reversing the transcriptional activation of SnoN. TGF-β1 mediates E3 ubiquitin ligase and induces SnoN protein degradation. Thus, the amount of SnoN protein in renal tubular epithelial cells depends on the balance between these two effects. Both processes are mediated by the TGF-β1/Smads/SnoN signaling pathway, which leads to the fibrosis amplification, promoting the occurrence and development of DN. TGF-β1, transforming growth factor β1; SnoN, Ski-related novel protein N; Smurf2, Smad ubiquitin regulatory factor 2; Ub, ubiquitin; p, –phosphorylation; UPS, ubiquitin proteasome system; SBE, Smads binding element.

Text mining of the figure suggests these Homo sapiens genes: SMAD4, SMAD2, SMAD3, SMURF2
